One subsystem of Curated model of A. baumannii ATCC 19606 (BioModels MODEL2406250008), a genome-scale metabolic model of Acinetobacter baumannii ATCC 19606 = CIP 70.34 = JCM 6841: 2 reactions and 1 gene.

reaction | equation | compartment | EC | gene rule | PMID
Fumarate:proton symporter | External Fumarate [extracellular] + External H+ [extracellular] -> Fumarate [cytoplasm] + H+ [cytoplasm] | several | - | PROKKA_03730 | -
Fumarate:sodium symporter | External Fumarate [extracellular] + External Sodium cation [extracellular] -> Fumarate [cytoplasm] + Sodium cation [cytoplasm] | several | - | - | -

Subsystem: FUM transport